7-methyl-3-hydroxy-octanoyl-ACP (cpd11526) in ModelSEED biochemistry

formula C20H37N2O9PRS, charge -1, mass 513.0

Formed in:
- NADPH + H+ + 7-methyl-3-oxo-octanoyl-ACP <=> NADP + 7-methyl-3-hydroxy-octanoyl-ACP (rxn05389, EC 1.1.1.0)
Consumed in:
- 7-methyl-3-hydroxy-octanoyl-ACP <=> H2O + 7-methyl-trans-oct-2-enoyl-ACP (rxn05390, EC 4.2.1.0)